Organism: Mus musculus
Source: PhosphoSitePlus regulatory sites

Modified sites with a known effect (3):
- Y488 phosphorylation: NKVDDVAyTVLNFNS | function: molecular association, regulation; intracellular localization | process: cell growth, altered | protein binding: SHC1 (induced); SHP-2 (induced) | PMID 11694516; 14970258; 9867848
- S503 phosphorylation: QQPNRPTsAPSSPRA | function: molecular association, regulation | process: cell growth, altered | protein binding: SHC1 (induced) | PMID 11694516
- Y515 phosphorylation: PRATETVySEVKKK_ | function: molecular association, regulation; intracellular localization | protein binding: SHP-2 (induced) | PMID 14970258; 9867848

Protein: Ceacam1 (CEA cell adhesion molecule 1)
Protein type: Cell adhesion; Immunoglobulin superfamily; Membrane protein, integral; Motility/polarity/chemotaxis
UniProt: P31809
